A glycan

[Properties]
* Mass: 836.8
* Composition: (Gal)2 (GlcNAc)1 (Neu5Ac)1

Name of this glycan: (Gal)2 (GlcNAc)1 (Neu5Ac)1
KEGG glycan G11225

[Cross-references]
* GlyTouCan: G04585VW
* JCGGDB: JCGG-STR015448

[References]
* Todeschini AR et al. Structure of O-glycosidically linked oligosaccharides from glycoproteins of Trypanosoma cruzi CL-Brener strain: evidence for the presence of O-linked sialyl-oligosaccharides. Glycobiology 11:47-55 (2001) PMID:11181561
